# Lindane Drug Metabolism Action Pathway (SMP0142888, PW144556)

Organism: Homo sapiens
Category: Drug Action

## Compounds and other labels in the diagram
Lindane